Organism: Homo sapiens
Source: OmniPath curated transcription factor targets

Targets, with the resources that list them (2):
- CCND1 (cyclin D1): CollecTRI, DoRothEA, TRRUST; PMID 20068156
- E2F1 (E2F transcription factor 1): ARACNe-GTEx, CollecTRI, DoRothEA, TRRUST; PMID 18202719

Transcription factor: E2F8 (E2F transcription factor 8)
